MNXR180833: phospholipid: diacylglycerol acyltransferase (18:1(11Z))

Reaction: 1,2-Diacyl-sn-glycerol (1,2-di-(9Z)-octadecenoyl, 18:1(9Z)/18:1(9Z)) (MNXM145565) + 1-(11Z)-octadecenoyl,2-(11Z)-octadecenoyl-sn-glycerol 3-phosphate (MNXM145833) = Triacylglycerol (18:1(9Z)/18:1(9Z)/18:1(11Z)) (MNXM728172) + 1-octadec-11-enoyl-sn-glycerol 3-phosphate (MNXM732146)
Not balanced or not checked.
Compounds:
- 1,2-Diacyl-sn-glycerol (1,2-di-(9Z)-octadecenoyl, 18:1(9Z)/18:1(9Z)) (MNXM145565; biggM:12dgr1819Z1819Z)
- 1-(11Z)-octadecenoyl,2-(11Z)-octadecenoyl-sn-glycerol 3-phosphate (MNXM145833; biggM:pa18111Z18111Z)
- Triacylglycerol (18:1(9Z)/18:1(9Z)/18:1(11Z)) (MNXM728172; seedM:cpd30601)
- 1-octadec-11-enoyl-sn-glycerol 3-phosphate (MNXM732146; seedM:cpd15328)

The same reaction in each source database:
- ModelSEED rxn35078 (phospholipid: diacylglycerol acyltransferase (18:1(11Z)); R_PLDAGAT1819Z1819Z18111Z2): 1,2-Diacyl-sn-glycerol (1,2-di-(9Z)-octadecenoyl, 18:1(9Z)/18:1(9Z)) + 1-(11Z)-octadecenoyl,2-(11Z)-octadecenoyl-sn-glycerol 3-phosphate = 1-octadec-11-enoyl-sn-glycerol 3-phosphate + Triacylglycerol (18:1(9Z)/18:1(9Z)/18:1(11Z))
